Organism: Pseudomonas aeruginosa PAO1
Source: PAMDB

## Proteins
Aspartate ammonia-lyase (aspA, PA5429); Arginine:Pyruvate Transaminas, AruH ASPAT (aruH, PA4976)

## Metabolites
Ammonium; fumarate; oxaloacetate; L-aspartate; alpha-Ketoglutarate; L-glutamate

Pathway: L-glutamate degradation II (GLUTDEG-PWY)